Relations of Homo sapiens CNNM3 in Comparative Toxicogenomics Database, through Pathway Commons

CNNM3 is affected by FR900359 [PMID 37730182]; aflatoxin B1 [PMID 27153756, 30157460]; all-trans-retinoic acid [PMID 33167477]; benzo[a]pyrene [PMID 30157460]; benzo[a]pyrene diol epoxide I [PMID 20018196]; benzo[e]pyrene [PMID 30157460]; caffeine [PMID 35688186]; copper(II) sulfate [PMID 19549813]; coumarin [PMID 35688186]; cyclosporin A [PMID 20106945, 25562108]; diazinon [PMID 22964155]; hydralazine [PMID 17183730]; methapyrilene [PMID 30157460]; ozone [PMID 35430440]; perfluorooctanoic acid [PMID 26879310]; selenomethionine [PMID 17222674]; temozolomide [PMID 31758290]; tert-butyl hydroperoxide [PMID 15336504]; valproic acid [PMID 17183730, 29154799].